MNXR138023: Alkyl glycerol phosphate acyltransferase

Reaction: a 2-acyl-1-alkyl-sn-glycerol 3-phosphate (MNXM163083) + H2O (WATER) = O-alkylglycerone phosphate(2-) (MNXM165029) + R total 2 position (MNXM739609)
Not balanced or not checked.
Compounds:
- a 2-acyl-1-alkyl-sn-glycerol 3-phosphate (MNXM163083; metacycM:1-Alkyl-2-acyl-glycerol-3-phosphate), C5H7O7P*2, charge -2, SMILES [*]COC[C@H](COP(=O)([O-])[O-])OC([*])=O
- H2O (WATER; mnx:WATER), H2O, charge 0, SMILES [H]O[H]
- O-alkylglycerone phosphate(2-) (MNXM165029; biggM:akgp_cho)
- R total 2 position (MNXM739609; biggM:Rtotal2), CO2*, charge -1, SMILES [*]C(=O)[O-]

The same reaction in each source database:
- BiGG AGLPT_cho (Alkyl glycerol phosphate acyltransferase): H2O H2O + 1-alkyl 2-acylglycerol 3-phosphate = H+ + R total 2 position + O-alkylglycerone phosphate(2-)
